Regulon: bZIP6 regulon
Species: Arabidopsis thaliana
Database: AGRIS AtRegNet
Regulator gene: AT2G22850, basic leucine-zipper 6

Targets (1):
- REV (AT5G60690), Homeobox-leucine zipper family protein / lipid-binding START domain-containing protein: direct, Taylor-Teeples et al. 2014, PMID 25533953
